Organism: Homo sapiens

Regulation collected from pathway and interaction resources:
1. E2F4 (Transcription factor E2F4) regulates transcription of [this gene product] [HTRIdb; PMID 17531812]

Intercellular roles and location: intracellular

Target: ZNF132
Identifier: P52740
Protein name: Zinc finger protein 132